Regulon: PhrR regulon
Organism: Shewanella putrefaciens CN-32
Source: RegPrecise 3
Regulator type: Transcription factor
Regulation mode: repressor
Size: 12 genes in 2 operons
Method: comparative genomics reconstruction; positions are relative to the first gene's start codon
Biological process: Light-dependent DNA repair
Effector: Blue light; Adenosylcobalamin
Regulator family: MerR
Regulator locus tag: Sputcn32_2715
Regulog: PhrR - Shewanellaceae

Regulated operons:
Operon COG3272-phrR-phr-PF10184-PF00106-PF01593-PF07103-PF02353-PF11086-FIG026291-FIG002577
  Sites: TGTACAAAAACTTGATCTTTGTACA at -70 (score 6.8); TATACAAGGAGTCAGATTATGTATA at -18 (score 5.5)
  COG3272 (Sputcn32_2716): COG1683: Uncharacterized conserved protein / COG3272: Hypothetical protein YbgA
  phrR (Sputcn32_2715): Transcriptional regulator, MerR family, associated with photolyase
  phr (Sputcn32_2714): Deoxyribodipyrimidine photolyase (EC 4.1.99.3)
  PF10184 (Sputcn32_2713): Protein of unknown function DUF2358
  PF00106 (Sputcn32_2712): Oxidoreductase, short-chain dehydrogenase/reductase family (EC 1.1.1.-)
  PF01593 (Sputcn32_2711): Flavin containing amine oxidoreductase
  PF07103 (Sputcn32_2710): Protein of unknown function DUF1365
  PF02353 (Sputcn32_2709): S-adenosyl-L-methionine dependent methyltransferase, similar to cyclopropane-fatty-acyl-phospholipid synthase
  PF11086 (Sputcn32_2708): Protein of unknown function DUF2878
  FIG026291 (Sputcn32_2707): FIG026291: Hypothetical periplasmic protein
  FIG002577 (Sputcn32_2706): FIG002577: Putative lipoprotein precursor
Operon SO3420
  Site: AGTACATCAAGTTAATTTGTGTACA at -70 (score 6.4)
  SO3420 (Sputcn32_2738): cytochrome c, class II
